Reaction: S-adenosyl-L-homocysteine (MNXM1102167) + (E)-sinapyl alcohol (MNXM1368947) + H(+) (MNXM1) = S-adenosyl-L-methionine (MNXM1363767) + (E)-5-hydroxyconiferyl alcohol (MNXM735225)
Mass and charge balanced.
Compounds:
- S-adenosyl-L-homocysteine (MNXM1102167; chebi:57856), C14H20N6O5S, charge 0, SMILES NC1=NC=NC2=C1N=CN2[C@@H]1O[C@H](CSCC[C@H]([NH3+])C(=O)[O-])[C@@H](O)[C@H]1O
- (E)-sinapyl alcohol (MNXM1368947; chebi:64557), C11H14O4, charge 0, SMILES COC1=CC(/C=C/CO)=CC(OC)=C1O
- H(+) (MNXM1; mnx:PROTON), H, charge 1, SMILES [H+]
- S-adenosyl-L-methionine (MNXM1363767; chebi:59789), C15H23N6O5S, charge 1, SMILES C[S+](CC[C@H]([NH3+])C(=O)[O-])C[C@H]1O[C@@H](N2C=NC3=C2N=CN=C3N)[C@H](O)[C@@H]1O
- (E)-5-hydroxyconiferyl alcohol (MNXM735225; chebi:31135), C10H12O4, charge 0, SMILES COC1=C(O)C(O)=CC(/C=C/CO)=C1

The same reaction in each source database:
- KEGG: 5-Hydroxyconiferyl alcohol + S-Adenosyl-L-methionine <=> Sinapyl alcohol + S-Adenosyl-L-homocysteine
- ModelSEED: S-Adenosyl-L-methionine + 5-Hydroxyconiferyl alcohol = S-Adenosyl-homocysteine + H+ + Sinapyl alcohol

Names: S-adenosyl-L-methionine:3,4-dihydroxy-trans-cinnamate 3-O-methyltransferase; 3-O-methyltransferase; R06577; S-adenosyl-L-methionine:3,4-dihydroxy-trans-cinnamate; caffeate O-methyltransferase
EC numbers: 2.1.1.68 (caffeate O-methyltransferase)
Source identifiers: KEGG R06577, ModelSEED rxn04431
MetaNetX MNXR110364
